Organism: Escherichia coli K-12 MG1655
General function: cellular stress response to acid chemical

Gene Ontology
Function: cellular response to cell envelope stress; cellular response to heat; cellular stress response to acid chemical

Protein: Uncharacterized protein YobF (yobF, b1824, UniProt P64508)